# BLM-TRF2 complex

Organism: Homo sapiens
Source: CORUM
Cell line: in vitro
Purification: coimmunoprecipitation; fluorescent resonance energy transfer
Reference: PMID 12444098

The results identify BLM as the first protein found to affect telomeric DNA synthesis specifically in human ALT immortalized cell lines.

Subunits (2):
- TBPL1 (TATA-box binding protein like 1): TATA box-binding protein-like 1
- BLM (BLM RecQ like helicase): RecQ-like DNA helicase BLM

Functions: chromosome organization; cellular senescence
Disease: BLM is involved in Bloom syndrome (BS).
